Ankrah2021 - Genome scale metabolic model of Drosophila gut microbe Lactobacillus plantarum (BioModels MODEL2002040006): Terpenoid backbone biosynthesis
Organism: Lactiplantibacillus plantarum
11 reactions and 14 genes.

reaction | equation | compartment | EC | gene rule | PMID
DXPS: 1-deoxy-D-xylulose 5-phosphate synthase | Glyceraldehyde 3-phosphate + H+ + Pyruvate → CO2 + 1-deoxy-D-xylulose 5-phosphate | cytoplasm | 2.2.1.7 | LpDm1_1388 or LpDm1_1387 | -
MEPCT: 2-C-methyl-D-erythritol 4-phosphate cytidylyltransferase | 2-C-methyl-D-erythritol 4-phosphate + CTP + H+ → 4-(cytidine 5-diphospho)-2-C-methyl-D-erythritol + Diphosphate | cytoplasm | 2.7.7.60 | LpDm1_2715 | -
CDPMEK: 4-(cytidine 5'-diphospho)-2-C-methyl-D-erythritol kinase | 4-(cytidine 5-diphospho)-2-C-methyl-D-erythritol + ATP → 2-phospho-4-(cytidine 5-diphospho)-2-C-methyl-D-erythritol + ADP + H+ | cytoplasm | 2.7.1.148 | LpDm1_0731 | -
MEVK | ATP + (R)-Mevalonate → R-5-Phosphomevalonate + ADP + H+ | cytoplasm | 2.7.1.36 | LpDm1_2784 or LpDm1_2954 or LpDm1_2455 or LpDm1_2251 | -
PMEVK: Phosphomevalonate kinase | R-5-Phosphomevalonate + ATP → (R)-5-Diphosphomevalonate + ADP | cytoplasm | 2.7.4.2 | LpDm1_2786 | -
DPMVD: Diphosphomevalonate decarboxylase | (R)-5-Diphosphomevalonate + ATP → ADP + CO2 + Isopentenyl diphosphate + Phosphate | cytoplasm | 4.1.1.33 | LpDm1_2785 | -
DMATT: Dimethylallyltranstransferase | Dimethylallyl diphosphate + Isopentenyl diphosphate → Geranyl diphosphate + Diphosphate | cytoplasm | 2.5.1.1 | LpDm1_2903 | -
GRTT: Geranyltranstransferase | Geranyl diphosphate + Isopentenyl diphosphate → Farnesyl diphosphate + Diphosphate | cytoplasm | 2.5.1.10 | LpDm1_2903 | -
IPDDI: Isopentenyl-diphosphate D-isomerase | Isopentenyl diphosphate ⇌ Dimethylallyl diphosphate | cytoplasm | 5.3.3.2 | LpDm1_2787 | -
HMGCOAR: Hydroxymethylglutaryl CoA reductase | CoA + (R)-Mevalonate + 2 NADP+ ⇌ 2 H+ + Hydroxymethylglutaryl-CoA + 2 NADPH | cytoplasm | 1.1.1.34 | LpDm1_0719 | -
HMGCOAS: Hydroxymethylglutaryl CoA synthase | CoA + H+ + Hydroxymethylglutaryl-CoA ⇌ Acetoacetyl-CoA + Acetyl-CoA + H2O | cytoplasm | 2.3.3.10 | LpDm1_0292 | -